An enzyme

Name of this enzyme: Deleted entry
EC 5.3.1.11
Class: Isomerases > Intramolecular oxidoreductases > Interconverting aldoses and ketoses, and related compounds

Comment:
Deleted entry: acetylglucosaminephosphate isomerase

History:
EC 5.3.1.11 created 1961, deleted 1978
